Glycine regulon
Shewanella pealeana ATCC 700345, RegPrecise 3

Biological process: Glycine metabolism
Effector: Glycine
Regulator family: RF00504
Regulog: Glycine - Shewanellaceae
Regulator type: RNA regulatory element
Size: 1 genes in 1 operons
Method: comparative genomics reconstruction; positions are relative to the first gene's start codon

Regulated operons:
Operon glyP
  Element: TGAAGGTAGCAGGAG... at -462 (score 35.1); GACGAGCCTCTGGAG... at -349 (score 58.3)
  glyP (Spea_0715): Sodium/glycine symporter GlyP
